Ortholog: uncharacterized protein
KEGG ortholog K09919

## Functional classification
* KEGG Orthology (KO) > Not Included in Pathway or Brite > Poorly characterized > Function unknown

## Genes in model organisms
* Arabidopsis thaliana (thale cress): AT2G23390
* Oryza sativa japonica (Japanese rice): 4335936
* Pseudomonas aeruginosa PAO1: PA3230
* Synechocystis sp. PCC 6803: slr0656

## Cross-references
* COG: COG3146
